(Gal)2 (Glc)1 (GlcNAc)1 (LFuc)1 (P)1
KEGG glycan G12264

[Properties]
* Mass: 933.8
* Composition: (Gal)2 (Glc)1 (GlcNAc)1 (LFuc)1 (P)1

[Cross-references]
* CCSD
* GlyTouCan: G98173LG
* JCGGDB: JCGG-STR024882
